The RAGE signaling pathway in EC and potential therapeutic targets
Role of Receptor for Advanced Glycation End-Products in Endometrial Cancer: A Review. Kamila Zglejc-Waszak, et al. Cancers (Basel). 2024 Sep;16(18). PMC11430655, F3

Schematic of the RAGE signaling pathway in EC and potential therapeutic targets. High glucose levels, oxidative stress, and local inflammation activate the RAGE signaling pathway. The V domain (extracellular domain) of RAGE interacts with HMGB1, S100B, and AGEs. HMGB1, S100B, and AGEs are proinflammatory RAGE ligands. Diaph1 interacts with the cytoplasmatic domain. Studies have indicated that Diaph1 may be a crucial player in the downstream RAGE signaling pathway. The signal cascade activates transcription factors (NFKB, STAT) that increase the amount of proinflammatory cytokines. Moreover, inhibiting the RAGE-Diaph1 interaction may contribute to reducing the production of proinflammatory cytokines. However, DNA methylation may have a key impact on RAGE-dependent cell signaling. Local environmental factors, hyperglycemia, oxidative stress, and inflammation may induce malfunctions in DNA methylation and, thus, disturb the epigenetic pattern of RAGE signaling pathways. Abbreviations: AGEs—advanced glycation end-products; RAGE—receptor for advanced glycation end-products; S100B—S100 calcium-binding protein B; HMGB1—high-mobility group box 1; Diaph1—diaphanous related formin 1; NFKB—nuclear factor kappa-light-chain enhancer of activated B cells; STAT—signal transducer and activator of transcription; JAK—Janus-activated kinases
